Mir598 (MGI:MGI:3718554)
GO-CAM causal activity model. Organism: Mus musculus.

Annotated activities:
- Mir598 acts causally upstream of or within cellular response to lipopolysaccharide [PMID 21247879]